# E3 ubiquitin-protein ligase RNF25
KEGG ortholog K10640
Symbol: RNF25, AO7
EC: 2.3.2.27

[Functional classification]
KEGG Orthology (KO) > Brite Hierarchies > Protein families: genetic information processing > Ubiquitin system
Enzymes > 2. Transferases > 2.3  Acyltransferases > 2.3.2  Aminoacyltransferases > 2.3.2.27  RING-type E3 ubiquitin transferase
Ubiquitin system > Ubiquitin ligases (E3) > Single Ring-finger type E3 > Other single Ring-finger type E3

[Genes in model organisms]
Homo sapiens (human): RNF25
Mus musculus (house mouse): Rnf25
Drosophila melanogaster (fruit fly): CG13344
Caenorhabditis elegans (nematode): Y53G8AR.5
Arabidopsis thaliana (thale cress): AT3G60300
Rattus norvegicus (rat): Rnf25
Danio rerio (zebrafish): rnf25
Oryza sativa japonica (Japanese rice): 4350739

[References]
Ding W et al. EGF receptor-independent action of TGF-alpha protects Naked2 from AO7-mediated ubiquitylation and proteasomal degradation. Proc Natl Acad Sci U S A 105:13433-8 (2008) PMID:18757723
